DTTP biosynthesis in Aromatoleum aromaticum (strain DSM 19018 / LMG 30748 / EbN1) (Azoarcus sp. (strain EbN1))

Class: Pyrimidine metabolism

Member: Thymidylate synthase, gene thyA (AZOSEA25060), UniProt Q5P233, EC 2.1.1.45
  dUMP + (6R)-5,10-methylene-5,6,7,8-tetrahydrofolate = 7,8-dihydrofolate + dTMP [RHEA:12104]
  Location: Cytoplasm
  Evidence for the pathway: by sequence model
